Pathway: osmoregulated periplasmic glucan (OPG) biosynthesis
Organism: Salmonella paratyphi C (strain RKS4594)

Class: Glycan metabolism

Member: Glucans biosynthesis protein C, gene mdoC (SPC_2601), UniProt C0Q859, EC 2.1.-.-
  Location: Cell membrane; Multi-pass membrane protein
  Function: Necessary for the succinyl substitution of periplasmic glucans. Could catalyze the transfer of succinyl residues from the cytoplasmic side of the membrane to the nascent glucan backbones on the periplasmic side of the membrane.
  Evidence for the pathway: by sequence model
